SLC12A4 (solute carrier family 12 (potassium/chloride transporters), member 4)
Signalling relations curated in SPIKE. Organism: Homo sapiens.

- Interacts with: ATF7IP (Y2H) [PMID 15231748]